Reaction catalysed:
- (2E,6E,10E)-geranylgeranyl diphosphate = 9alpha-copalyl diphosphate
Rhea reactions: (2E,6E,10E)-geranylgeranyl diphosphate = 9alpha-copalyl diphosphate (RHEA:25524)
Cofactors recorded on its proteins: Mg(2+) (4)
Pathways recorded on its proteins:
- Mycotoxin biosynthesis (1)
- Secondary metabolite biosynthesis; terpenoid biosynthesis (1)

Swiss-Prot proteins (4 in 4 organisms):
- Neocamarosporium betae (Beet black rot fungus) (Pleospora betae): ACS (Q96WT2)
- Oryza sativa subsp. indica (Rice): CPS4 (Q6E7D7)
- Oryza sativa subsp. japonica (Rice): CPS4 (Q0JF02)
- Vitex agnus-castus (Chaste tree): TPS3 (A0A2K9RFZ8)

This is EC 5.5.1.14, syn-copalyl-diphosphate synthase.
Other names: syn-copalyl diphosphate synthase; syn-CPP synthase
Class: Isomerases (EC 5.-.-.-) > Intramolecular lyases (EC 5.5.-.-) > Intramolecular lyases (EC 5.5.1.-)
Comments:
- This class II terpene synthase produces syn-copalyl diphosphate, a precursor of several rice phytoalexins, including oryzalexin S and momilactones A and B.
- Phytoalexins are diterpenoid secondary metabolites that are involved in the defense mechanism of the plant, and are produced in response to pathogen attack through the perception of elicitor signal molecules such as chitin oligosaccharide, or after exposure to UV irradiation.
- Constitutively expressed in the roots of plants where one of its products, momilactone B, acts as an allelochemical (a molecule released into the environment to suppress the growth of neighboring plants).
- In other tissues the enzyme is up-regulated by conditions that stimulate the biosynthesis of phytoalexins.
